carbamate kinase
Rhea reaction RHEA:10152

Enzyme classification: EC 2.7.2.2, carbamate kinase
Equation: hydrogencarbonate + NH4(+) + ATP = carbamoyl phosphate + ADP + H2O + H(+)
Participants:
- hydrogencarbonate: CHEBI:17544; formula CHO3, charge -1; SMILES O=C([O-])O
- NH4(+) [ammonium]: CHEBI:28938; formula H4N, charge 1; SMILES [NH4+]
- ATP [ATP(4−)]: CHEBI:30616; formula C10H12N5O13P3, charge -4; SMILES Nc1ncnc2c1ncn2[C@@H]1O[C@H](COP(=O)([O-])OP(=O)([O-])OP(=O)([O-])[O-])[C@@H](O)[C@H]1O
- carbamoyl phosphate [carbamoyl phosphate(2−)]: CHEBI:58228; formula CH2NO5P, charge -2; SMILES NC(=O)OP(=O)([O-])[O-]
- ADP [ADP(3−)]: CHEBI:456216; formula C10H12N5O10P2, charge -3; SMILES Nc1ncnc2c1ncn2[C@@H]1O[C@H](COP(=O)([O-])OP(=O)([O-])[O-])[C@@H](O)[C@H]1O
- H2O [water]: CHEBI:15377; formula H2O, charge 0; SMILES O
- H(+) [hydron]: CHEBI:15378; formula H, charge 1; SMILES [H+]
Reaction SMILES (left to right): O=C([O-])O.[H][N+]([H])([H])[H].NC1=NC=NC2=C1N=CN2[C@@H]1O[C@H](COP(=O)([O-])OP(=O)([O-])OP(=O)([O-])[O-])[C@@H](O)[C@H]1O>>NC(=O)OP(=O)([O-])[O-].NC1=NC=NC2=C1N=CN2[C@@H]1O[C@H](COP(=O)([O-])OP(=O)([O-])[O-])[C@@H](O)[C@H]1O.[H]O[H].[H+]
Status: approved, chemically balanced.
Gene Ontology function: GO:0008804 carbamate kinase activity
Cross-references: MetaCyc CARBAMATE-KINASE-RXN; KEGG R00150
Comment: Multi-step reaction: RHEA:30755 and RHEA:57716

Enzymes curated in Swiss-Prot (48 proteins, 36 organisms):
- Escherichia coli (strain K12): allK, Carbamate kinase (P37306; physiological direction right-to-left; experimental; PMID:36384810)
- Halobacterium salinarum (strain ATCC 700922 / JCM 11081 / NRC-1) (Halobacterium halobium): arcC, Carbamate kinase (Q48295; experimental; PMID:8759859)
- Pseudomonas aeruginosa (strain ATCC 15692 / DSM 22644 / CIP 104116 / JCM 14847 / LMG 12228 / 1C / PRS 101 / PAO1): arcC, Carbamate kinase (P13982; physiological direction right-to-left; experimental; PMID:6286599)
- Bacillus licheniformis (strain ATCC 14580 / DSM 13 / JCM 2505 / CCUG 7422 / NBRC 12200 / NCIMB 9375 / NCTC 10341 / NRRL NRS-1264 / Gibson 46): arcC, Carbamate kinase (O86134)
- Clostridium perfringens (strain 13 / Type A): arcC, Carbamate kinase (Q46171)
- Enterococcus faecalis (strain ATCC 700802 / V583): arcC1, Carbamate kinase 1 (P0A2X7); arcC2, Carbamate kinase 2 (P59625)
- Enterococcus faecium (Streptococcus faecium): arcC1, Carbamate kinase 1 (P0A2X8)
- Escherichia coli O157:H7: allK, Carbamate kinase (Q8XCV5; physiological direction right-to-left; by similarity)
- Escherichia coli O6:H1 (strain CFT073 / ATCC 700928 / UPEC): allK, Carbamate kinase (Q8FK51; physiological direction right-to-left; by similarity)
- Giardia intestinalis (Giardia lamblia): CBK, Carbamate kinase (O97438)
- Haemophilus influenzae (strain ATCC 51907 / DSM 11121 / KW20 / Rd): arcC, Carbamate kinase (P44769; by similarity)
- Latilactobacillus sakei (Lactobacillus sakei): arcC, Carbamate kinase (O53090)
- Lentilactobacillus hilgardii (Lactobacillus hilgardii): arcC, Carbamate kinase (Q8G997)
- Oenococcus oeni (Leuconostoc oenos): arcC, Carbamate kinase (Q8VW54)
- Pyrococcus abyssi (strain GE5 / Orsay): cpkA, Carbamate kinase (Q9UWF8)
- Pyrococcus furiosus (strain ATCC 43587 / DSM 3638 / JCM 8422 / Vc1): cpkA, Carbamate kinase (P95474)
- Pyrococcus horikoshii (strain ATCC 700860 / DSM 12428 / JCM 9974 / NBRC 100139 / OT-3): cpkA, Carbamate kinase (O59023)
- Rhizobium etli: arcC, Carbamate kinase (O31019; by similarity)
- Rhizobium meliloti (strain 1021) (Ensifer meliloti) (Sinorhizobium meliloti): arcC, Carbamate kinase (Q92ZT0; by similarity)
- Staphylococcus aureus (strain COL): arcC2, Carbamate kinase 2 (Q5HCR5); arcC1, Carbamate kinase 1 (Q5HGR2)
- Staphylococcus aureus (strain MRSA252): arcC2, Carbamate kinase 2 (Q6GDH0); arcC1, Carbamate kinase 1 (Q6GHR6)
- Staphylococcus aureus (strain MSSA476): arcC2, Carbamate kinase 2 (Q6G642); arcC1, Carbamate kinase 1 (Q6GA44)
- Staphylococcus aureus (strain MW2): arcC2, Carbamate kinase 2 (P63556); arcC1, Carbamate kinase 1 (Q7A138)
- Staphylococcus aureus (strain Mu50 / ATCC 700699): arcC2, Carbamate kinase 2 (P63555); arcC1, Carbamate kinase 1 (Q99UU0)
- Staphylococcus aureus (strain N315): arcC2, Carbamate kinase 2 (P99069); arcC1, Carbamate kinase 1 (Q7A627)
- Staphylococcus aureus (strain NCTC 8325 / PS 47): arcC1, Carbamate kinase 1 (Q2FZA9); arcC2, Carbamate kinase 2 (Q7X2S2)
- Staphylococcus aureus (strain USA300): arcC2, Carbamate kinase 2 (Q2FDM7); arcC1, Carbamate kinase 1 (Q2FHR7); arcC3, Carbamate kinase 3 (Q2FKJ8)
- Staphylococcus aureus (strain bovine RF122 / ET3-1): arcC2, Carbamate kinase 2 (Q2YWH4); arcC1, Carbamate kinase 1 (Q2YXF2)
- Staphylococcus epidermidis (strain ATCC 12228 / FDA PCI 1200): arcC1, Carbamate kinase 1 (Q8CTX1); arcC2, Carbamate kinase 2 (Q8CU42)
- Staphylococcus epidermidis (strain ATCC 35984 / DSM 28319 / BCRC 17069 / CCUG 31568 / BM 3577 / RP62A): arcC, Carbamate kinase (Q5HKJ3)
- Staphylococcus haemolyticus (strain JCSC1435): arcC, Carbamate kinase (Q4L9V7)
- Synechocystis sp. (strain ATCC 27184 / PCC 6803 / Kazusa): arcC, Carbamate kinase (P74733; by similarity)
- Thermococcus kodakarensis (strain ATCC BAA-918 / JCM 12380 / KOD1) (Pyrococcus kodakaraensis (strain KOD1)): cpkA, Carbamate kinase (Q5JHG5)
- Thermoplasma acidophilum (strain ATCC 25905 / DSM 1728 / JCM 9062 / NBRC 15155 / AMRC-C165): arcC, Carbamate kinase (Q9HII9)
- Thermoplasma volcanium (strain ATCC 51530 / DSM 4299 / JCM 9571 / NBRC 15438 / GSS1): arcC, Carbamate kinase (Q97C45)
- Trichomonas vaginalis: CBK, Carbamate kinase (O96432)

Literature: PMID:10211841, PMID:8759859, PMID:585736, PMID:4959296, PMID:6895223
